Target: SGLT6
Class: transporter
Family: Sodium myo-inositol cotransporter transporters
Genes: human SLC5A11; mouse Slc5a11; rat Slc5a11

Ligands:
phlorizin (inhibitor, inhibition, non-selective; pKi 4.1; human; PMID 12133831)